6-(N-acetyl-alpha-D-glucosaminyl)-1-phosphatidyl-1D-myo-inositol(1-) (Homo sapiens): relations recorded in Recon X
These relations were computed from reaction records, so a cited paper may support only one of the underlying steps.

6-(N-acetyl-alpha-D-glucosaminyl)-1-phosphatidyl-1D-myo-inositol(1-) is produced from 1-phosphatidyl-1D-myo-inositol(1-) [PMID 7680492, 8193350, 8407896, 8806613, 8900170, 9325057 and 8 more]; UDP-N-acetyl-alpha-D-glucosamine(2-) [PMID 7680492, 8193350, 8407896, 8806613, 8900170, 9325057 and 8 more].
6-(N-acetyl-alpha-D-glucosaminyl)-1-phosphatidyl-1D-myo-inositol(1-) is used to produce 6-(alpha-D-glucosaminyl)-1-phosphatidyl-1D-myo-inositol [PMID 10085243, 14742432]; acetate [PMID 10085243, 14742432].